Curated chemical-gene interactions, Comparative Toxicogenomics Database
Organism: Oryzias latipes

Interactions in context:
- [Ethinyl Estradiol co-treated with the compound] results in decreased expression of AR mRNA (PMID 21963593)
- the compound inhibits the reaction [Ethinyl Estradiol results in increased expression of ESR1 mRNA] (PMID 21963593)
- [Ethinyl Estradiol co-treated with the compound] results in increased expression of ESR2 mRNA (PMID 21963593)
- the compound inhibits the reaction [Ethinyl Estradiol results in increased expression of VTG1 mRNA] (PMID 21963593)
- the compound inhibits the reaction [Ethinyl Estradiol results in increased expression of VTG2 mRNA] (PMID 21963593)

Compound: Letrozole (MeSH D000077289)
